Relations of Homo sapiens C18orf21 in Comparative Toxicogenomics Database, through Pathway Commons

C18orf21 is affected by coumarin [PMID 35688186]; ribonucleotide.